One subsystem of Koduru2022 - Lactobacillus casei BL23 (BioModels MODEL2210190002), a genome-scale metabolic model of Lacticaseibacillus casei BL23: 18 reactions and 21 genes.

1. aspartase racemase, EC 5.1.1.13
   D-Aspartate <=> L-Aspartate  (cytoplasm)
   Genes: COBRAProtein106 [LCABL_RS01065]

2. argininosuccinate synthase, EC 6.3.4.5
   L-Aspartate + ATP + L-Citrulline => AMP + N(omega)-(L-Arginino)succinate + H+ + Diphosphate  (cytoplasm)
   Genes: COBRAProtein96 [LCABL_RS14745]

3. asparagine synthase (glutamine-hydrolysing), EC 6.3.5.4
   L-Aspartate + ATP + L-Glutamine + H2O => AMP + L-Asparagine + L-Glutamate + H+ + Diphosphate  (cytoplasm)
   Genes: COBRAProtein100 [LCABL_RS11425]

4. L-asparaginase, EC 3.5.1.1
   L-Asparagine + H2O => L-Aspartate + Ammonium  (cytoplasm)
   Genes: COBRAProtein99 [LCABL_RS11875]

5. aspartate carbamoyltransferase, EC 2.1.3.2
   L-Aspartate + Carbamoyl phosphate => N-Carbamoyl-L-aspartate + H+ + Phosphate  (cytoplasm)
   Genes: COBRAProtein103 [LCABL_RS08195]

6. L-aspartase, EC 4.3.1.1
   L-Aspartate => Fumarate + Ammonium  (cytoplasm)
   Genes: COBRAProtein107 [LCABL_RS14980]

7. aspartate transaminase, EC 2.6.1.1
   2-Oxoglutarate + L-Aspartate <=> L-Glutamate + Oxaloacetate  (cytoplasm)
   Genes: COBRAProtein108 [LCABL_RS08345]

8. aromatic-amino-acid transaminase (Trp: aKG), EC 2.6.1.27
   2-Oxoglutarate + L-Tryptophan <=> L-Glutamate + Indolepyruvate  (cytoplasm)
   Genes: COBRAProtein73 [LCABL_RS04585]

9. glutamine synthetase, EC 6.3.1.2
   ATP + L-Glutamate + Ammonium => ADP + L-Glutamine + H+ + Phosphate  (cytoplasm)
   Genes: COBRAProtein272 [LCABL_RS09125] or COBRAProtein271 [LCABL_RS02505]

10. glutaminase, EC 3.5.1.2
   L-Glutamine + H2O => L-Glutamate + Ammonium  (cytoplasm)
   Genes: (COBRAProtein124 [LCABL_RS08185] and COBRAProtein123 [LCABL_RS08180]) or COBRAProtein540 [LCABL_RS00985] or COBRAProtein578 [LCABL_RS02500] or COBRAProtein147 [LCABL_RS13370]

11. glutamate dehydrogenase (NADP), EC 1.4.1.4
   L-Glutamate + H2O + NADP+ <=> 2-Oxoglutarate + H+ + NADPH + Ammonium  (cytoplasm)
   Genes: COBRAProtein281 [LCABL_RS03415]

12. L-glutamate:NAD+ oxidoreductase (transaminating), EC 1.4.1.14
   2-Oxoglutarate + L-Glutamine + H+ + NADH => 2 L-Glutamate + NAD+  (cytoplasm)
   Genes: COBRAProtein651 [LCABL_RS13295] and COBRAProtein650 [LCABL_RS13290]

13. glutamate synthase NADPH, EC 1.4.1.13
   2-Oxoglutarate + L-Glutamine + H+ + NADPH => 2 L-Glutamate + NADP+  (cytoplasm)
   Genes: COBRAProtein651 [LCABL_RS13295] and COBRAProtein650 [LCABL_RS13290]

14. L-aspartate oxidase, EC 1.4.3.16, 1.4.3.2
   L-Aspartate + H2O + O2 => Hydrogen peroxide + Ammonium + Oxaloacetate  (cytoplasm)
   Genes: COBRAProtein642 [LCABL_RS01700]

15. L-aspartate oxidase, EC 1.4.3.16
   L-Aspartate + O2 => Hydrogen peroxide + H+ + Iminoaspartate  (cytoplasm)
   Genes: COBRAProtein642 [LCABL_RS01700]

16. succinate-semialdehyde dehydrogenase (NAD), EC 1.2.1.24
   H2O + NAD+ + Succinic semialdehyde => 2 H+ + NADH + Succinate  (cytoplasm)
   Genes: COBRAProtein496 [LCABL_RS12005]

17. succinate-semialdehyde dehydrogenase (NADP), EC 1.2.1.16
   H2O + NADP+ + Succinic semialdehyde => 2 H+ + NADPH + Succinate  (cytoplasm)
   Genes: COBRAProtein496 [LCABL_RS12005]

18. L alanine dehydrogenase, EC 1.4.1.1
   L-Alanine + H2O + NAD+ => H+ + NADH + Ammonium + Pyruvate  (cytoplasm)
   Genes: COBRAProtein597 [LCABL_RS11495]

Subsystem: Alanine, aspartate and glutamate metabolism